carvacrol
Mus musculus, Comparative Toxicogenomics Database, MeSH C073316

Carvacrol results in increased activity of protein:
- Trpv3 (PMID 16617338)

Interactions in context:
- carvacrol inhibits the reaction [Benzo(a)pyrene results in decreased activity of CAT protein] (PMID 29019276)
- carvacrol inhibits the reaction [Benzo(a)pyrene results in decreased activity of CRYZ protein] (PMID 29019276)
- 2-(1,3-dimethyl-2,6-dioxo-1,2,3,6-tetrahydro-7H-purin-7-yl)-N-(4-isopropylphenyl)acetamide inhibits the reaction [carvacrol inhibits the reaction [Irinotecan results in increased expression of CXCL1 protein]] (PMID 27838229)
- carvacrol inhibits the reaction [Irinotecan results in increased expression of CXCL1 protein] (PMID 27838229)
- 2-(1,3-dimethyl-2,6-dioxo-1,2,3,6-tetrahydro-7H-purin-7-yl)-N-(4-isopropylphenyl)acetamide inhibits the reaction [carvacrol inhibits the reaction [Irinotecan results in increased expression of IL1B protein]] (PMID 27838229)
- carvacrol inhibits the reaction [Irinotecan results in increased expression of IL1B protein] (PMID 27838229)
- 2-(1,3-dimethyl-2,6-dioxo-1,2,3,6-tetrahydro-7H-purin-7-yl)-N-(4-isopropylphenyl)acetamide inhibits the reaction [carvacrol inhibits the reaction [Irinotecan results in increased activity of MPO protein]] (PMID 27838229)
- carvacrol inhibits the reaction [Irinotecan results in increased activity of MPO protein] (PMID 27838229)
- carvacrol inhibits the reaction [Irinotecan results in increased expression of NFKB1 protein] (PMID 27838229)
- carvacrol inhibits the reaction [Benzo(a)pyrene results in increased expression of NOS2 protein] (PMID 29019276)
- carvacrol inhibits the reaction [Benzo(a)pyrene results in increased expression of PTGS2 protein] (PMID 29019276)
- carvacrol inhibits the reaction [Irinotecan results in increased expression of PTGS2 protein] (PMID 27838229)
- 2-(1,3-dimethyl-2,6-dioxo-1,2,3,6-tetrahydro-7H-purin-7-yl)-N-(4-isopropylphenyl)acetamide inhibits the reaction [carvacrol inhibits the reaction [Irinotecan results in increased expression of TNF protein]] (PMID 27838229)
- carvacrol inhibits the reaction [Irinotecan results in increased expression of TNF protein] (PMID 27838229)
- [carvacrol results in increased activity of TRPV3 protein] which results in increased transport of Calcium (PMID 16617338)
- TRPV3 protein affects the susceptibility to carvacrol (PMID 32535744)
- carvacrol inhibits the reaction [Benzo(a)pyrene results in increased activity of XDH protein] (PMID 29019276)

Effects on cell and tissue processes:
- 2-(4-morpholinyl)-8-phenyl-4H-1-benzopyran-4-one inhibits the reaction [carvacrol results in increased cell population proliferation], in Epidermis (PMID 32535744)
- carvacrol results in increased cell population proliferation, in Epidermis (PMID 32535744)
- carvacrol results in increased cell population proliferation, in Keratinocytes, Cells, Cultured, Intracellular Space (PMID 32535744)
- TRPV3 protein affects the reaction [carvacrol results in increased cell population proliferation], in Epidermis (PMID 32535744)
- TRPV3 protein affects the reaction [carvacrol results in increased cell population proliferation], in Keratinocytes, Cells, Cultured, Intracellular Space (PMID 32535744)
- carvacrol affects cellular calcium ion homeostasis, in Keratinocytes, Cells, Cultured, Intracellular Space (PMID 32535744)
- TRPV3 protein affects the reaction [carvacrol affects cellular calcium ion homeostasis], in Keratinocytes, Cells, Cultured, Intracellular Space (PMID 32535744)
- 2-(1,3-dimethyl-2,6-dioxo-1,2,3,6-tetrahydro-7H-purin-7-yl)-N-(4-isopropylphenyl)acetamide inhibits the reaction [carvacrol inhibits the reaction [Irinotecan results in decreased glutathione biosynthetic process]], in Jejunum (PMID 27838229)
- carvacrol inhibits the reaction [Irinotecan results in decreased glutathione biosynthetic process], in Jejunum (PMID 27838229)
- carvacrol inhibits the reaction [[Benzo(a)pyrene affects glutathione metabolic process] which results in decreased abundance of Glutathione], in Lung (PMID 29019276)
- carvacrol inhibits the reaction [Benzo(a)pyrene results in decreased glutathione peroxidase activity], in Lung (PMID 29019276)
- carvacrol inhibits the reaction [Benzo(a)pyrene results in decreased glutathione transferase activity], in Lung (PMID 29019276)
- 2-(1,3-dimethyl-2,6-dioxo-1,2,3,6-tetrahydro-7H-purin-7-yl)-N-(4-isopropylphenyl)acetamide inhibits the reaction [carvacrol inhibits the reaction [Irinotecan results in increased inflammatory response]], in Jejunum (PMID 27838229)
- carvacrol inhibits the reaction [Benzo(a)pyrene results in increased inflammatory response], in Pulmonary Alveoli, Epithelium (PMID 29019276)
- carvacrol inhibits the reaction [Irinotecan results in increased inflammatory response], in Jejunum (PMID 27838229)
- carvacrol inhibits the reaction [Benzo(a)pyrene results in increased lactate dehydrogenase activity], in Serum (PMID 29019276)
- 2-(1,3-dimethyl-2,6-dioxo-1,2,3,6-tetrahydro-7H-purin-7-yl)-N-(4-isopropylphenyl)acetamide inhibits the reaction [carvacrol inhibits the reaction [Irinotecan results in increased lipid catabolic process]], in Jejunum (PMID 27838229)
- carvacrol inhibits the reaction [[Benzo(a)pyrene affects lipid catabolic process] which results in increased abundance of Malondialdehyde], in Lung (PMID 29019276)
- carvacrol inhibits the reaction [Irinotecan results in increased lipid catabolic process], in Jejunum (PMID 27838229)
- 2-(1,3-dimethyl-2,6-dioxo-1,2,3,6-tetrahydro-7H-purin-7-yl)-N-(4-isopropylphenyl)acetamide inhibits the reaction [carvacrol inhibits the reaction [Irinotecan results in increased necrotic cell death]], in Jejunum (PMID 27838229)
- carvacrol inhibits the reaction [Benzo(a)pyrene results in increased necrotic cell death], in Pulmonary Alveoli, Epithelium (PMID 29019276)
- carvacrol inhibits the reaction [Irinotecan results in increased necrotic cell death], in Jejunum (PMID 27838229)
- carvacrol results in increased negative regulation of cell population proliferation, in Melanocytes, Cell Line, Tumor (PMID 9164984)
- 2-(1,3-dimethyl-2,6-dioxo-1,2,3,6-tetrahydro-7H-purin-7-yl)-N-(4-isopropylphenyl)acetamide inhibits the reaction [carvacrol inhibits the reaction [Irinotecan results in increased nitric oxide biosynthetic process]], in Jejunum (PMID 27838229)
- carvacrol inhibits the reaction [Irinotecan results in increased nitric oxide biosynthetic process], in Jejunum (PMID 27838229)
- carvacrol results in increased positive regulation of cell death, in Macrophages, Peritoneal (PMID 33823240)
- carvacrol results in increased positive regulation of lysosome organization, in Macrophages, Peritoneal (PMID 33823240)
- carvacrol results in increased positive regulation of phagocytosis, in Macrophages, Peritoneal (PMID 33823240)
- beta-Cyclodextrins promotes the reaction [carvacrol results in decreased sensory perception of pain], in Foot (PMID 25557507)
- carvacrol results in decreased sensory perception of pain, in Foot (PMID 25557507)
- carvacrol inhibits the reaction [Benzo(a)pyrene results in decreased superoxide dismutase activity], in Lung (PMID 29019276)
